Methylglyoxal degradation in Prochlorococcus marinus (strain NATL1A)

Class: Secondary metabolite metabolism

Sub-pathway: (R)-lactate from methylglyoxal
Step 2 of 2: Hydroxyacylglutathione hydrolase, gene gloB (NATL1_06141), UniProt A2C116, EC 3.1.2.6
  an S-(2-hydroxyacyl)glutathione + H2O = a 2-hydroxy carboxylate + glutathione + H(+) [RHEA:21864]
  Cofactors: Zn(2+)
  Evidence for the pathway: by sequence model
